beta-Alanine metabolism in an organism that the file does not name
Subsystem of OptFlux repository model iCM925, a genome-scale metabolic model of an organism that the file does not name. It holds 1 reaction and 1 gene.

- 5mta + h + sprm => ametam + spmd in the cytoplasm. Spermine synthase (EC 2.5.1.16, 2.5.1.22), encoded by Cbei_4410.